Class: enzyme

Ligands:
compound 2c [PMID: 24900538] (inhibitor, inhibition; pIC50 7.0; human; PMID 24900538)

Target: WNK lysine deficient protein kinase 3
Family: Wnk family
Genes: human WNK3; mouse Wnk3; rat Wnk3